A drug

[Properties]
Formula: C23H34NO5P
Exact mass: 435.2175
Mol weight: 435.49

[Efficacy]
Antihypertensive, Angiotensin-converting enzyme inhibitor

[Targets]
ACE (CD143)

[Pathways of the targets]
Renin-angiotensin system (hsa04614)

[Class]
Cardiovascular agent
DG01925  Renin-angiotensin system inhibitor
DG01501  Angiotensin-converting enzyme inhibitor
DG03231  Antihypertensive
DG01501  Angiotensin-converting enzyme inhibitor

This drug is Fosinoprilat (USAN/INN).
KEGG drug D03772

[Classification]
Drug groups > Cardiovascular agent > DG01925  Renin-angiotensin system inhibitor > DG01501  Angiotensin-converting enzyme inhibitor
Drug groups > Cardiovascular agent > DG03231  Antihypertensive > DG01501  Angiotensin-converting enzyme inhibitor
Target-based classification of drugs > Peptidases and inhibitors > Metallo peptidases > Family M2 > ACE (CD143)
Prodrugs [br08324.html]

[Comment]
Same as: C21542

[Cross-references]
CAS: 95399-71-6
PubChem: 17397861
ChEBI: 116962
PDB-CCD: KS8[PDBj]
LigandBox: D03772
J-GLOBAL: J261.896F
